Organism: Homo sapiens

Regulation collected from pathway and interaction resources:
- RELA (Transcription factor p65) activates (majority of sources) or inhibits [this gene product] [TransmiR; PMID 23474441, 23988648, 26307684]
- HIF1A (Hypoxia-inducible factor 1-alpha) induces transcription of [this gene product] [TransmiR; PMID 24767210, 28173803]
- E2F1 (Transcription factor E2F1) induces transcription of [this gene product] [TransmiR; PMID 25341426]
- JUN (Transcription factor Jun) induces transcription of [this gene product] [TransmiR; PMID 26187928]
- NFKB1 (Nuclear factor NF-kappa-B p105 subunit) induces transcription of [this gene product] [TransmiR; PMID 22178270]
- TGFB1 (Transforming growth factor beta-1 proprotein) induces transcription of [this gene product] [TransmiR; PMID 20118412]
- TP53 (Cellular tumor antigen p53) represses transcription of [this gene product] [TransmiR; PMID 23474441]

Target: hsa-miR-224*
Identifier: MIMAT0009198